UMP biosynthesis via de novo pathway in Clostridium botulinum (strain Kyoto / Type A2)

Class: Pyrimidine metabolism

Sub-pathway: (S)-dihydroorotate from bicarbonate
Step 1 of 3: Carbamoyl phosphate synthase large chain, gene carB (CLM_2001), UniProt C1FNY3, EC 6.3.4.16, 6.3.5.5
  hydrogencarbonate + L-glutamine + 2 ATP + H2O = carbamoyl phosphate + L-glutamate + 2 ADP + phosphate + 2 H(+) [RHEA:18633]
  hydrogencarbonate + NH4(+) + 2 ATP = carbamoyl phosphate + 2 ADP + phosphate + 2 H(+) [RHEA:18029]
  Cofactors: Mg(2+), Mn(2+)
  Evidence for the pathway: by sequence model
Step 2 of 3: Aspartate carbamoyltransferase catalytic subunit, gene pyrB (CLM_3653), UniProt C1FLB6, EC 2.1.3.2
  carbamoyl phosphate + L-aspartate = N-carbamoyl-L-aspartate + phosphate + H(+) [RHEA:20013]
  Evidence for the pathway: by sequence model

Sub-pathway: UMP from orotate
Step 1 of 2: Orotate phosphoribosyltransferase, gene pyrE (CLM_3647), UniProt C1FLB0, EC 2.4.2.10
  orotidine 5'-phosphate + diphosphate = orotate + 5-phospho-alpha-D-ribose 1-diphosphate [RHEA:10380]
  Cofactors: Mg(2+)
  Evidence for the pathway: by sequence model
Step 2 of 2: Orotidine 5'-phosphate decarboxylase, gene pyrF (CLM_3650), UniProt C1FLB3, EC 4.1.1.23
  orotidine 5'-phosphate + H(+) = UMP + CO2 [RHEA:11596]
  Evidence for the pathway: by sequence model
